Pathway figure: Tamoxifen metabolic pathway
Paper: CYP2D6 gene variants: association with breast cancer specific survival in a cohort of breast cancer patients from the United Kingdom treated with adjuvant tamoxifen. Jean E Abraham, et al. Breast Cancer Res. 2010;12(4):R64-R64. PMC2949659, F1
Text mining of the figure suggests these Homo sapiens genes: CYP2D6, CYP3A4, CYP2C19, CYP3A5, CYP2B6

Caption: Tamoxifen metabolic pathway. CYP2D6, Cytochrome P450 2D6; CYP2D9, Cytochrome P450 2D9; CYP3A4, Cytochrome P450 3A4; CYP3A5, Cytochrome P450 3A5; CYP2B6, Cytochrome P450 2B6; CYP2C19, Cytochrome P450 2C19.
